RHEA:73407: (S,S)-tartrate(in) + sulfate(out) = (S,S)-tartrate(out) + sulfate(in)

Left side:
- (S,S)-tartrate [D-tartrate(2−)] (inside): CHEBI:30927; formula C4H4O6, charge -2; SMILES O=C([O-])[C@@H](O)[C@H](O)C(=O)[O-]
- sulfate (outside): CHEBI:16189; formula O4S, charge -2; SMILES O=S(=O)([O-])[O-]
Right side:
- (S,S)-tartrate [D-tartrate(2−)] (outside): CHEBI:30927; formula C4H4O6, charge -2; SMILES O=C([O-])[C@@H](O)[C@H](O)C(=O)[O-]
- sulfate (inside): CHEBI:16189; formula O4S, charge -2; SMILES O=S(=O)([O-])[O-]
Reaction SMILES (left to right): O=C([O-])[C@@H](O)[C@H](O)C(=O)[O-].O=S(=O)([O-])[O-]>>O=C([O-])[C@@H](O)[C@H](O)C(=O)[O-].O=S(=O)([O-])[O-]
Status: approved, transport across a membrane, chemically balanced.
Specific form of: a dicarboxylate(in) + sulfate(out) = a dicarboxylate(out) + sulfate(in) (RHEA:76595)

Enzymes curated in Swiss-Prot (8 proteins, 6 organisms):
- Homo sapiens (Human): SLC25A14, Brain mitochondrial carrier protein 1 (O95258; experimental; PMID:31356773); SLC25A30, Kidney mitochondrial carrier protein 1 (Q5SVS4; experimental; PMID:31356773)
- Macaca fascicularis (Crab-eating macaque) (Cynomolgus monkey): SLC25A30, Kidney mitochondrial carrier protein 1 (Q8HXE3; by similarity)
- Mus musculus (Mouse): Slc25a30, Kidney mitochondrial carrier protein 1 (Q9CR58; by similarity); Slc25a14, Brain mitochondrial carrier protein 1 (Q9Z2B2; by similarity)
- Rattus norvegicus (Rat): Slc25a30, Kidney mitochondrial carrier protein 1 (Q5PQM9; by similarity)
- Xenopus laevis (African clawed frog): slc25a30, Kidney mitochondrial carrier protein 1 (Q6GQ22; by similarity)
- Xenopus tropicalis (Western clawed frog) (Silurana tropicalis): slc25a30, Kidney mitochondrial carrier protein 1 (Q5XGI1; by similarity)

Literature: PMID:31356773
